ISG15 antiviral mechanism

Organism: Homo sapiens
Source: Reactome R-HSA-1169408

Parent pathway: Antiviral mechanism by IFN-stimulated genes

Interferon-stimulated gene 15 (ISG15) is a member of the ubiquitin-like (Ubl) family. It is strongly induced upon exposure to type I Interferons (IFNs), viruses, bacterial LPS, and other stresses. Once released the mature ISG15 conjugates with an array of target proteins, a process termed ISGylation. ISGylation utilizes a mechanism similar to ubiquitination, requiring a three-step enzymatic cascade. UBE1L is the ISG15 E1 activating enzyme which specifically activates ISG15 at the expense of ATP. ISG15 is then transfered from E1 to the E2 conjugating enzyme UBCH8 and then to the target protein with the aid of an ISG15 E3 ligase, such as HERC5 and EFP. Hundreds of target proteins for ISGylation have been identified. Several proteins that are part of antiviral signaling pathways, such as RIG-I, MDA5, Mx1, PKR, filamin B, STAT1, IRF3 and JAK1, have been identified as targets for ISGylation. ISG15 also conjugates some viral proteins, inhibiting viral budding and release. ISGylation appears to act either by disrupting the activity of a target protein and/or by altering its localization within the cell.
Evidence (PubMed): 16009940, 20946978, 20153823, 15970528, 12582176

Steps, following the curated links (steps without a link are placed after those that make their inputs):

(1) Activation of ISG15 by UBA7 E1 enzyme
Ubiquitin ligase UBE1L is the ISG15 activating enzyme. UBE1L activates ISG15 in an ATP-dependent process that links UBE1L to ISG15 via a thioester bond. Arginine 153 (R153) in human ISG15 is identified as the key residue for ISG15 and UBE1L's interaction.
Inputs: ISG15 + ATP + UBA7
Outputs: ISG15:UBA7 + AMP + PPi
Location: cytosol
Catalyst: UBA7, ISG15 activating enzyme activity
Where:
  ISG15:UBA7 = complex of ISG15, UBA7
Evidence (PubMed): 18583345, 19073728
Followed by: step 2

(2) Transfer of ISG15 from E1 to E2 (UBCH8)
Activated ISG15 linked to UBE1L is transferred to the E2 conjugating enzyme UBCH8.
Inputs: ISG15:UBA7 + UBE2L6
Outputs: ISG15:UBCH8 + UBA7
Location: cytosol
Catalyst: UBE2L6, ISG15 conjugating enzyme activity
Where:
  ISG15:UBCH8 = complex of ISG15, UBE2L6
Evidence (PubMed): 11157743, 15131269, 15485925, 18583345
Followed by: step 3

(3) Interaction of E3 ligase with ISG15:E2 complex
Ubiquitin ligase HERC5/CEB1 appears to be the predominant E3 ligase for ISGylation; EFP and HHARI/ARIH1 have also been reported as ISG15 E3 ligases. The E3 ligase recognizes specific target substrates and mediates the transfer of ISG15 from E2 to the substrate.
Inputs: ISG15:UBCH8 + ISG15 E3 ligases
Outputs: ISG15:UBCH8:ISG15 E3 ligase
Location: cytosol
Where:
  ISG15 E3 ligases = any of HERC5, ARIH1, TRIM25
  ISG15:UBCH8:ISG15 E3 ligase = complex of ISG15:UBCH8, ISG15 E3 ligases
Evidence (PubMed): 16407192, 16815975, 17289916, 16352599
Followed by: step 6, step 4, step 8, step 11, step 12, step 10
Leads on, in another pathway, to: ISGylation of PKR (in PKR-mediated signaling)

(4) ISGylation of host proteins
Many host proteins are targets for ISGylation including constitutively expressed proteins involved in various cellular pathways such as immunity, RNA splicing, chromatin remodeling/polymerase II transcription, stress responses and translation. Many ISG15 target proteins are IFN alpha/beta-induced antiviral proteins such as PKR, MxA, IRF3, and RIG-I, also included are several key regulators of signal transduction such as PLC gamma1, JAK1, STAT1 and ERK1. The contribution of most of these modified proteins to antiviral activity is unclear because the fate of the vast majority of ISGylated target proteins is unknown.
Inputs: ISG15:UBCH8:ISG15 E3 ligase + ISG15 targets
Outputs: ISGylated host proteins + ISG15 E3 ligases + UBE2L6
Location: cytosol
Catalyst: ISG15:UBCH8:ISG15 E3 ligase, ISG15 ligase activity (active unit: ISG15 E3 ligases)
Where:
  ISG15 targets = any of IFIT1, UBE2E1, MAPK3, JAK1, PLCG1, STAT1, EIF2AK2, BECN1, Mx GTPases, DDX58 (RIGI)
  Mx GTPases = any of MX2, MX1
  ISGylated host proteins = complex of ISG15, ISG15 targets
Evidence (PubMed): 16139798, 16009940, 12582176

(5) Regulation of protein ISGylation by ISG15 deconjugating enzyme USP18
Ubiquitin specific protease 18 (USP18/UBP43) is the major ISG15 deconjugating enzyme. It removes ISG15 from ISGylated proteins. ISG15-specific protease activity of this enzyme is crucial for proper cellular balance of ISG15-conjugated proteins. However, it is not required for processing pre-ISG15 to the mature form. Furthermore, USP18 inhibits type I interferon signaling independent of its ISG15 deconjugating enzyme activity. Several viral proteins were also reported with de-ISGylation activity.
Inputs: ISGylated host proteins
Outputs: ISG15 targets + polypeptide
Location: cytosol
Catalyst: USP18, ISG15-specific peptidase activity
Evidence (PubMed): 16710296, 20181693, 11788588, 17692280

(6) ISGylation of viral protein NS1
Some viral proteins are also targeted for ISGylation. The well studied viral protein ISGylation is the modification of the influenza A viral protein NS1, which functions as an IFN antagonist during viral infection. Studies identified seven lysine residues in NS1 as potential ISGylation sites among which K41 (Zhao et al. 2010), K126 and K217 (Tang et al. 2010) were found to be critical. ISGylation at these sites disrupts NS1 association with importin-alpha, a protein required for the nuclear import of NS1.
Inputs: NS1 dimer + ISG15:UBCH8:ISG15 E3 ligase
Outputs: ISGylated NS1 + ISG15 E3 ligases + UBE2L6
Location: cytosol
Catalyst: ISG15:UBCH8:ISG15 E3 ligase, ISG15 ligase activity (active unit: ISG15 E3 ligases)
Where:
  NS1 dimer = complex of 2 NS1
  ISGylated NS1 = complex of NS1 dimer, ISG15
Evidence (PubMed): 20385878, 20219937, 20133869

(7) Translocation of Influenza A virus nonstructural protein 1 (NS1A) into the nucleus
Influenza A virus nonstructural protein 1 (NS1A) is a multifunctional protein that exists as a dimer and is involved in the inhibition of host cell antiviral pre-mRNA processing and counteracts host cell antiviral responses. Unlike most other RNA viruses, influenza viruses replicate in the nucleus of the host cells. NS1A protein carries two nuclear localization signal (NLS) elements and these sequence elements are recognized by importin-alpha/beta. In the cytoplasm NS1A binds to importin-alpha/beta and these protein complexes are then translocated into the nucleus through the nuclear pore complex (NPC).
Note:Reactions directly involving interactions of human host proteins with foreign ones are highlighted in red.
Inputs: NS1 dimer [cytosol] + Importin [cytosol]
Outputs: NS1 homodimer:Importin [nucleoplasm]
Catalyst: Nuclear Pore Complex (NPC) [nuclear envelope], structural constituent of nuclear pore
Inhibited by: ISGylated NS1 [cytosol]
Where:
  Importin = any of Importin alpha, KPNB1
  Importin alpha = any of KPNA2, KPNA1, KPNA3, KPNA4, KPNA5, KPNA7
  NS1 homodimer:Importin = complex of NS1 Homodimer, Importin
  NS1 Homodimer = complex of 2 NS1
  Nuclear Pore Complex (NPC) = complex of 16 NUP210, 32 Nup107-160 complex, 32 Nup62 Complex, 32 Nup93 complex, 16 Tpr, 16 POM121, 32 Nup50, 8 Nup153, 8 AAAS(1-546), 8 Nup214, 48 RAE1, 8 NUP98, 16 Nup188, 8 RANBP2, 16 NUPL2 (NUP42), 32 NDC1, 32 Nup88, 16 SEH1L-2
  Nup107-160 complex = complex of Nup107, SEC13, NUP98-5, Nup37, Nup133, SEH1L-1, Nup85, Nup160, Nup43
  Nup62 Complex = complex of Nup62, Nup54, NUP58
  NUP58 = any of NUP58-1, NUP58-2
  Nup93 complex = complex of Nup93, NUP35, Nup205, Nup155
  POM121 = any of POM121, POM121C
  NUP98 = any of NUP98-4, NUP98-3
Evidence (PubMed): 7559393, 17376915, 15702989

(8) ISGylation of IRF3
The transcription factor IRF3 is a target for ISGylation. Conjugation of ISG15 positively regulates IRF3 and thereby promotes induction of type I interferons. ISGylation of IRF3 prevents the binding of PIN1, a protein that promotes IRF3 ubiquitination and subsequent degradation.
Inputs: IRF3 + ISG15:UBCH8:ISG15 E3 ligase
Outputs: ISGylated IRF3 + ISG15 E3 ligases + UBE2L6
Location: cytosol
Catalyst: ISG15:UBCH8:ISG15 E3 ligase, ISG15 ligase activity (active unit: ISG15 E3 ligases)
Where:
  ISGylated IRF3 = complex of IRF3, ISG15
Evidence (PubMed): 16914094, 21994614, 20153823, 20308324
Leads on, in another pathway, to: SARS-CoV-2 nsp3 deISGylates ISGylated IRF3 (in SARS-CoV-2 activates/modulates innate and adaptive immune responses)

(9) PIN1 mediated IRF3 degradation
PIN1 acts as a negative regulator of IFN induction. Its association with IRF3 leads to ubiquitin-mediated proteosomal degradation of IRF3. PIN1 on its own does not have ubiquitin activation, transfer or ligase activities. Exactly how this IRF3 degradation is achieved is unclear at present. Immunoprecipitation of ubiquitin followed by immunoblot analysis for IRF3 demonstrated that polyubiquitination of IRF3 was induced by RNA stimulation and that polyubiquitination was augmented by PIN1 expression and abrogated by expression of PIN1-specific shRNA.
The transcription factor IRF3 is a target for ISGylation. Conjugation of ISG15 positively regulates IRF3 and thereby promotes induction of type I interferons. ISGylation of IRF3 prevents the binding of PIN1, a protein that promotes IRF3 ubiquitination and subsequent degradation.
Inputs: p-IRF3 dimer:PIN1
Outputs: PIN1
Location: nucleoplasm
Catalyst: unknown ligase, ubiquitin protein ligase activity (EC 2.3.2.-)
Inhibited by: ISGylated IRF3 [cytosol]
Where:
  p-IRF3 dimer:PIN1 = complex of p-IRF3:p-IRF3, PIN1
  p-IRF3:p-IRF3 = complex of 2 p-IRF3
  p-IRF3: with O-phospho-L-serine at 396, O-phospho-L-serine at 398, O-phospho-L-serine at 402, O-phospho-L-serine at 405, O-phospho-L-threonine at 404, O-phospho-L-serine at 339
Evidence (PubMed): 16715065, 19125153, 21994614, 20153823, 16699525
Follows, from another pathway: Interaction of PIN1 with p-IRF3 (in Negative regulators of RIG-I/MDA5 signaling)

(10) ISGylation of E2 conjugating enzymes
Ubiquitin conjugating E2 enzymes UBC13 and UBCH6 are targets for ISGylation. This suppresses the ubiquitin-conjugating activity of both UBC13 and UBCH6. This modification may play an important role in the control of signal transduction pathways, such as the NF-kB pathway, which are associated with K63-linked polyubiquitination (Takeuchi et al, 2005).
Inputs: ISG15:UBCH8:ISG15 E3 ligase + E2 congugating enzymes
Outputs: ISGylated E2 conjugating enzymes + ISG15 E3 ligases + UBE2L6
Location: cytosol
Catalyst: ISG15:UBCH8:ISG15 E3 ligase, ISG15 ligase activity (active unit: ISG15 E3 ligases)
Where:
  E2 congugating enzymes = any of UBE2E1, UBE2N(1-152)
  ISGylated E2 conjugating enzymes = complex of ISG15, E2 congugating enzymes
Evidence (PubMed): 16428300, 20153823, 16112642, 16122702

(11) ISGylation of protein phosphatase 1 beta (PP2CB)
Protein phosphatase 1 beta (PPM1B/PP2CB) is a target for ISG15. PP2CB dephosphorylates TAK1 and suppresses TAK1/TAB1-mediated IkB alpha degradation and thereby controls the NF-kB signaling pathway, which plays a critical role in innate and adaptive immunity and cancer. ISGylation of PP2CB may block the suppressive function of the phosphatase against TAK1/TAB1 mediated NF-kB activation.
Inputs: ISG15:UBCH8:ISG15 E3 ligase + PPM1B
Outputs: ISGylated PP2CB + ISG15 E3 ligases + UBE2L6
Location: cytosol
Catalyst: ISG15:UBCH8:ISG15 E3 ligase, ISG15 ligase activity (active unit: ISG15 E3 ligases)
Where:
  ISGylated PP2CB = complex of ISG15, PPM1B
Evidence (PubMed): 16872604, 20946978, 20153823

(12) ISGylation of host protein filamin B
ISG15 negatively regulates the scaffold protein filamin B. In response to type I IFNs, filamin B recruits RAC1, MEKK1, and MKK4, enhancing their sequential activation and thereby promoting JNK activation and apoptosis. ISGylation of filamin B leads to the disassociation of RAC1, MEKK1, and MKK4 from the scaffold, preventing type I IFN dependent JNK activation and apoptosis. It has been suggested that this inhibition of apoptosis may protect uninfected bystander cells from IFN-mediated apoptosis (Jeon et al, 2009).
Inputs: ISG15:UBCH8:ISG15 E3 ligase + FLNB
Outputs: ISGylated Filamin B + ISG15 E3 ligases + UBE2L6
Location: cytosol
Catalyst: ISG15:UBCH8:ISG15 E3 ligase, ISG15 ligase activity (active unit: ISG15 E3 ligases)
Where:
  ISGylated Filamin B = complex of ISG15, FLNB
Evidence (PubMed): 16009940, 19270716, 20946978, 20153823, 12582176

(13) ISGylation of protein translation regulator 4EHP
4EHP is a member of eukaryotic translation initiation factor 4E (eIF4E) family that acts as an mRNA 5' cap structure-binding protein and suppresses translation. 4EHP is one of the targets of ISG15 and ISGylated 4EHP has a much higher cap structure-binding activity.
Inputs: ISG15:UBCH8:ARIH1 + EIF4E2
Outputs: ISGylated 4EHP + ARIH1 + UBE2L6
Location: cytosol
Where:
  ISG15:UBCH8:ARIH1 = complex of ISG15:UBCH8, ARIH1
  ISGylated 4EHP = complex of EIF4E2, ISG15
Evidence (PubMed): 17289916

(14) Competitive inhibition of translation initiation by ISGylated 4EHP
Eukaryotic translation initiation factor 4F (eIF4F) is a protein complex that mediates recruitment of ribosomes to mRNA (Gingras et al. 1999). eIF4F contains complex of cap-binding protein eIF4E, scaffold protein eIF4G, and RNA helicase eIF4A. There are three eIF4E-family members in mammals termed eIF4E-1 (eIF4E), eIF4E2 (4EHP), and eIF4E3, of which both eIF4E and eIF4E3 are able to bind to eIF4G to facilitate translation initiation. However, 4EHP does not interact with eIF4G and thus cannot function in ribosome recruitment. 4EHP competes with eIF4E or eIF4E3 for binding to the RNA 5? cap structure and prevents translation initiation. ISGylated 4EHP has a much higher cap structure binding activity, suggesting a regulatory function of ISGylation in protein translation during immune responses (Okumura et al. 2007, Joshi et al. 2004).
Inputs: ISGylated 4EHP + eIF4F:mRNA
Outputs: ISGylated 4EHP:mRNA + EIF4F
Location: cytosol
Where:
  eIF4F:mRNA = complex of messenger RNA, EIF4F
  EIF4F = complex of EIF4G, EIF4E1/EIF4E3, eIF4A
  EIF4G = any of EIF4G2, EIF4G3, EIF4G1
  EIF4E1/EIF4E3 = any of EIF4E3, eIF4E
  eIF4A = any of EIF4A1, EIF4A2, EIF4A3(2-411)
  ISGylated 4EHP:mRNA = complex of messenger RNA, ISGylated 4EHP
Evidence (PubMed): 17289916, 15153109, 10872469

(15) Monoubiquitination of N-myristoyl GAG (P12493) protein
Cytosolic N-myristoyl Gag polyprotein is conjugated with a single molecule of ubiquitin. Conjugation is typically to one of two lysine residues in the p6 domain of Gag but can be to lysine residues in the MA, CA, NC, and SP2 domains of the protein. The specific host cell E2 and E3 proteins that mediate Gag ubiquitination have not been identified. The same studies that first identified the p6 ubiquitination sites in Gag also called the biological significance of Gag ubiquitination into question by demonstrating that Gag proteins in which the p6 ubiquitination sites had been removed by mutagenesis could still assemble efficiently into infectious viral particles (Ott et al. 1998, 2000). Later work, however, identified additional ubiquitination sites throughout the C-terminal region of the Gag polyprotein, and when all of these sites are removed by mutagenesis, both viral assembly involving the mutant Gag polyprotein and infectivity of the resulting viral particles are sharply reduced (Gottwein et al. 2006).
Over expression of ISG15 inhibits the release of HIV-1 virions. ISG15 inhibits the ubiquitination of viral GAG and host Tsg101 proteins and disrupts their interaction, thereby preventing assembly and release of virions.
Inputs: N-myristoyl GAG (P12493) protein + ubiquitin
Outputs: monoubiquitinated N-myristoyl GAG (P12493) protein
Location: cytosol
Inhibited by: ISG15
Where:
  N-myristoyl GAG (P12493) protein: with N-myristoylglycine at 1
  ubiquitin = any of RPS27A(1-76), UBA52(1-76), UBB(1-76), UBB(77-152), UBB(153-228), UBC(1-76), UBC(77-152), UBC(153-228), UBC(229-304), UBC(305-380), UBC(381-456), UBC(457-532), UBC(533-608), UBC(609-684)
  monoubiquitinated N-myristoyl GAG (P12493) protein = complex of N-myristoyl GAG (P12493) protein, ubiquitin
Evidence (PubMed): 11112487, 9525617, 20153823, 16775314

(16) Interaction of ISG15 with NEDD4 and inhibition of Ebola virus budding
Ebola virus VP40 virus-like particles (VLPs) requires the interaction of overlapping L-domains in the VP40 protein with host NEDD4 protein for efficient budding. Mono-ubiquitination of VP40 mediated by the NEDD4 E3 ligase is thought to be required for virus budding and release. ISG15 interacts with NEDD4 and inhibits the transfer of ubiquitin from the E2 enzyme to NEDD4. This prevents NEDD4-mediated ubiquitination of Ebola virus VP40 which is required for virion release.
Inputs: NEDD4 + ISG15
Outputs: ISG15:NEDD4
Location: cytosol
Where:
  ISG15:NEDD4 = complex of NEDD4, ISG15
Evidence (PubMed): 18305167, 12525615, 11095724, 20153823, 18287095

Members (74): AAAS, ARIH1, BECN1, EIF2AK2, EIF4A1, EIF4A2, EIF4A3, EIF4E, EIF4E2, EIF4E3, EIF4G1, EIF4G2, EIF4G3, FLNB, HERC5, IFIT1, IRF3, ISG15, JAK1, KPNA1, KPNA2, KPNA3, KPNA4, KPNA5, KPNA7, KPNB1, MAPK3, MX1, MX2, NDC1, NEDD4, NUP107, NUP133, NUP153, NUP155, NUP160, NUP188, NUP205, NUP210, NUP214, NUP35, NUP37, NUP42, NUP43, NUP50, NUP54, NUP58, NUP62, NUP85, NUP88, NUP93, NUP98, PIN1, PLCG1, POM121, POM121C, PPM1B, RAE1, RANBP2, RIGI, RPS27A, SEC13, SEH1L, STAT1, TPR, TRIM25, UBA52, UBA7, UBB, UBC, UBE2E1, UBE2L6, UBE2N, USP18
Influenza A virus (A/Puerto Rico/8/1934(H1N1)) genes: NS
Human immunodeficiency virus type 1 (NEW YORK-5 ISOLATE) genes: gag